ST 679
Rattus norvegicus, Comparative Toxicogenomics Database, MeSH C065762

ST 679 results in decreased expression of protein:
- Mpo (PMID 12706472)
